Relations of Homo sapiens EPS8L2 in Comparative Toxicogenomics Database, through Pathway Commons
Gene-to-gene relations here were derived automatically, often by joining two papers through a shared chemical. They need not mean that one gene acts on the other.

EPS8L2 has its expression controlled by NOG [PMID 27188386].
EPS8L2 has its state changed by CXCL8 [PMID 25435355, 28238931]; HSPA1A [PMID 25435355, 31730894].
EPS8L2 is affected by 2,2',4,4'-Tetrabromodiphenyl ether [PMID 31675489]; 2,3,7,8-tetrachlorodibenzodioxine [PMID 20106945, 21632981]; 2,4-dibromophenyl 2,4,6-tribromophenyl ether [PMID 31675489]; 2-amino-14,16-dimethyloctadecan-3-ol [PMID 32044396]; 4,4'-sulfonyldiphenol [PMID 31601247, 31945527]; Arsenic [PMID 25304211]; FR900359 [PMID 37730182]; N(alpha)-methyl-L-tryptophan [PMID 31054353]; Resveratrol [PMID 23557933]; acrolein [PMID 32699268]; acrylamide [PMID 32763439]; aflatoxin B1 [PMID 21632981, 21641981]; all-trans-retinoic acid [PMID 21934132]; alpha-pinene [PMID 32699268]; benzo[a]pyrene [PMID 21632981, 22316170, 25435355, 26238291, 27901495, 30157460 and 1 more]; benzo[a]pyrene diol epoxide I [PMID 20382639, 26238291]; bis(2-chloroethyl) sulfide [PMID 19845377]; bisphenol A [PMID 31675489, 33376534]; caffeine [PMID 35688186]; cisplatin [PMID 27392435]; cobalt dichloride [PMID 19376846]; copper(II) sulfate [PMID 19549813]; cyclosporin A [PMID 20106945, 22147139]; dorsomorphin [PMID 27188386]; doxorubicin [PMID 29803840].
EPS8L2 is affected by entinostat [PMID 26272509, 27188386]; ethyl methanesulfonate [PMID 23649840]; formaldehyde [PMID 23649840]; hydrogen peroxide [PMID 20044591]; ivermectin [PMID 32959892]; lead(0) [PMID 28903495]; menadione [PMID 20044591]; mercury dibromide [PMID 26272509, 27188386]; methyl methanesulfonate [PMID 23649840, 26011545]; ozone [PMID 32699268]; panobinostat [PMID 27188386]; paracetamol [PMID 21420995, 29067470, 33387578]; perfluorooctanoic acid [PMID 26879310]; phenylmercury acetate [PMID 26272509, 27188386]; quercetin [PMID 21632981]; sodium arsenite [PMID 34032870]; titanium dioxide [PMID 30910687]; trichostatin A [PMID 24935251]; triclosan [PMID 30510588]; urethane [PMID 28818685]; valproic acid [PMID 24383497, 25716160, 26272509, 27188386, 29154799]; volatile organic compound [PMID 32699268].